A drug group

[Class]
Metabolizing enzyme substrate
DG01642  CYP2C9 substrate
DG01633  CYP3A/CYP3A4 substrate
DG02913  CYP3A4 substrate

This drug group is Avatrombopag.
KEGG drug group DG01976

[Members]
D10306  Avatrombopag (USAN/INN)
D10307  Avatrombopag maleate (JAN/USAN)  <US>

[Comment]
ATC code: B02BX08
